A compound

Properties:
  Formula: C5H13O14P3
  Exact mass: 389.9518
  Mol weight: 390.07

Reactions:
  AMP + Diphosphate <=> Adenine + this compound (R00190, EC 2.4.2.7, 2.4.2.8)
  UMP + Diphosphate <=> Uracil + this compound (R00966, EC 2.4.2.9)
  ATP + D-Ribose 5-phosphate <=> AMP + this compound (R01049, EC 2.7.6.1)
  1-(5-Phospho-D-ribosyl)-ATP + Diphosphate <=> ATP + this compound (R01071, EC 2.4.2.17)
  5-Phosphoribosylamine + Diphosphate + L-Glutamate <=> L-Glutamine + this compound + H2O (R01072, EC 2.4.2.14)
  N-(5-Phospho-D-ribosyl)anthranilate + Diphosphate <=> Anthranilate + this compound (R01073, EC 2.4.2.18)
  IMP + Diphosphate <=> Hypoxanthine + this compound (R01132, EC 2.4.2.8)
  GMP + Diphosphate <=> Guanine + this compound (R01229, EC 2.4.2.22, 2.4.2.8)
  Nicotinamide D-ribonucleotide + Diphosphate <=> Nicotinamide + this compound (R01271, EC 2.4.2.12)
  Nicotinate D-ribonucleotide + Diphosphate + ADP + Orthophosphate <=> Nicotinate + this compound + ATP + H2O + H+ (R01724, EC 6.3.4.21)
  Orotidine 5'-phosphate + Diphosphate <=> Orotate + this compound (R01870, EC 2.4.2.10)
  Xanthosine 5'-phosphate + Diphosphate <=> Xanthine + this compound (R02142, EC 2.4.2.22, 2.4.2.8)
  Nicotinate D-ribonucleotide + Diphosphate + CO2 <=> Quinolinate + this compound (R03348, EC 2.4.2.19)
  ATP + Imidazole-4-acetate + this compound + H2O <=> ADP + Orthophosphate + 1-(5-Phosphoribosyl)imidazole-4-acetate + Diphosphate (R04068, EC 6.3.4.8)
  2,4-Dioxotetrahydropyrimidine D-ribonucleotide + Diphosphate <=> 5,6-Dihydrouracil + this compound (R04346, EC 2.4.2.20)
  1-(5'-Phosphoribosyl)-5-amino-4-imidazolecarboxamide + Diphosphate <=> 5-Amino-4-imidazolecarboxyamide + this compound (R04378, EC 2.4.2.7)
  D-Ribose 1,5-bisphosphate + ATP <=> this compound + ADP (R06836, EC 2.7.4.23)
  5-FU + this compound <=> 5-Fluorouridine monophosphate + Diphosphate (R08231, EC 2.4.2.10)
  6-Mercaptopurine + this compound <=> 6-Thioinosine-5'-monophosphate + Diphosphate (R08237, EC 2.4.2.8)
  6-Methylmercaptopurine + this compound <=> 6-Methylthiopurine 5'-monophosphate ribonucleotide + Diphosphate (R08238, EC 2.4.2.8)
  Thioguanine + this compound <=> 6-Thioguanosine monophosphate + Diphosphate (R08245, EC 2.4.2.8)
  this compound + Neamine <=> Diphosphate + 5''-Phosphoribostamycin (R08898, EC 2.4.2.49)
  Decaprenol phosphate + this compound <=> trans,octacis-Decaprenylphospho-beta-D-ribofuranose 5-phosphate + Diphosphate (R10095, EC 2.4.2.45)
  this compound + 4-Aminobenzoate <=> 4-(beta-D-Ribofuranosyl)aniline 5'-phosphate + CO2 + Diphosphate (R10337, EC 2.4.2.54)
  this compound + 4-Hydroxybenzoate <=> 4-(beta-D-Ribofuranosyl)phenol 5'-phosphate + CO2 + Diphosphate (R11102, EC 2.4.2.54)
  this compound + Paromamine <=> Diphosphate + 5''-Phosphoribosylparomamine (R11280, EC 2.4.2.-)

Pathways:
  Pentose phosphate pathway (map00030)
  Purine metabolism (map00230)
  Pyrimidine metabolism (map00240)
  Histidine metabolism (map00340)
  Phenylalanine, tyrosine and tryptophan biosynthesis (map00400)
  Folate biosynthesis (map00790)
  Biosynthesis of plant secondary metabolites (map01060)
  Biosynthesis of alkaloids derived from histidine and purine (map01065)
  Biosynthesis of plant hormones (map01070)
  Metabolic pathways (map01100)
  Biosynthesis of secondary metabolites (map01110)
  Microbial metabolism in diverse environments (map01120)
  Carbon metabolism (map01200)
  Biosynthesis of amino acids (map01230)
  Nucleotide metabolism (map01232)
  Biosynthesis of cofactors (map01240)
  Antifolate resistance (map01523)

Modules:
  PRPP biosynthesis, ribose-5P => this compound (M00005)
  Histidine biosynthesis, PRPP => histidine (M00026)
  De novo purine biosynthesis, PRPP + glutamine => IMP (M00048)
  De novo pyrimidine biosynthesis, glutamine (+ this compound) => UMP (M00051)

Name of this compound: 5-Phospho-alpha-D-ribose 1-diphosphate
KEGG compound C00119
Also called: 5-Phosphoribosyl diphosphate; 5-Phosphoribosyl 1-pyrophosphate; PRPP

Cross-references:
  PubChem: 3419
  KNApSAcK: C00007296
  PDB-CCD: PRP[PDBj]
  NIKKAJI: J40.073D
